C1b-C2b:*-*:C1c+C5a-C2b+C5a; C1c-C2b:O1a-*:C1b+C1y-C2b+C1y
KEGG reaction class RC03597 (atom-type changes at the reaction centre, the different atoms and the matched atoms)

## Substrate-product pairs
- (2E)-3-[(3aS,4S,5R,7aS)-5-Hydroxy-7a-methyl-1-oxooctahydro-1H-inden-4-yl]prop-2-enoyl-CoA / 3-[(3aS,4S,5R,7aS)-5-Hydroxy-7a-methyl-1-oxooctahydro-1H-inden-4-yl]-3-hydroxypropanoyl-CoA

## Reactions
- (2E)-3-[(3aS,4S,5R,7aS)-5-Hydroxy-7a-methyl-1-oxooctahydro-1H-inden-4-yl]prop-2-enoyl-CoA + H2O <=> 3-[(3aS,4S,5R,7aS)-5-Hydroxy-7a-methyl-1-oxooctahydro-1H-inden-4-yl]-3-hydroxypropanoyl-CoA (R13477)

## Pathways
- Steroid degradation (rn00984)
- Microbial metabolism in diverse environments (rn01120)

## Orthologs
- enoyl-CoA hydratase [EC:4.2.1.-] (K28224)
